Ap2m1 (MGI:MGI:1298405)
Organism: Mus musculus
Type: Gene Ontology causal activity model

Annotated activities:
- Ap2m1 acts causally upstream of or within vesicle-mediated transport [author statement supported by traceable reference: PMID 9714600]
- Ap2m1 acts causally upstream of or within intracellular protein transport [author statement supported by traceable reference: PMID 9714600]
Other statements:
- Ap2m1 (located in mitochondrion (part of brain)) [high throughput direct assay: PMID 14651853]
- Ap2m1 (located in mitochondrion (part of heart)) [high throughput direct assay: PMID 14651853]
- Ap2m1 (located in mitochondrion (part of liver)) [high throughput direct assay: PMID 14651853]
- Ap2m1 (located in mitochondrion (part of metanephros)) [high throughput direct assay: PMID 14651853]
- Ap2m1 (located in secretory granule) [author statement supported by traceable reference: PMID 9714600]